# Methyltrienolone
KEGG compound C14257
Also called: Metribolone; 17-beta-Hydroxy-17-methylestra-4,9,11-trien-3-one

## Properties
  Formula: C19H24O2
  Exact mass: 284.1776
  Mol weight: 284.39

## Cross-references
  CAS: 965-93-5
  PubChem: 7847067
  ChEBI: 379896
  PDB-CCD: R18[PDBj]
  J-GLOBAL: J134.074C
